OptFlux repository model iRsp1095: Glutathione metabolism
Organism: an organism that the file does not name
5 reactions.

1. putative glutathione peroxidase
   H2O2 + 2 Glutathione => 2 H2O + Glutathionedisulfide  (cytosol)

2. NADPH-glutathione reductase
   2 Glutathione + NADP <=> H + NADPH + Glutathionedisulfide  (cytosol)

3. glutathione synthetase
   Glycine + ATP + gamma-L-Glutamyl-L-cysteine <=> H + Orthophosphate + Glutathione + ADP  (cytosol)

4. Gamma-glutamyltransferase
   H2O + Glutathione <=> L-Glutamate + Cys-Gly  (cytosol)

5. putative glutathione synthetase
   L-Cysteine + ATP + L-Glutamate <=> H + Orthophosphate + gamma-L-Glutamyl-L-cysteine + ADP  (cytosol)